Organism: Mortierella alpina (Oleaginous fungus) (Mortierella renispora)

Member: NADH-cytochrome b5 reductase 1, gene CBR1, UniProt Q9UR35, EC 1.6.2.2
  2 Fe(III)-[cytochrome b5] + NADH = 2 Fe(II)-[cytochrome b5] + NAD(+) + H(+) [RHEA:46680]
  2 Fe(3+)-[Dph3] + NADH => 2 Fe(2+)-[Dph3] + NAD(+) + H(+) [RHEA:71231]
  Cofactors: FAD
  Location: Mitochondrion outer membrane; Single-pass membrane protein
  Evidence for the pathway: by similarity

Pathway: peptidyl-diphthamide biosynthesis (protein modification) in Mortierella alpina (Oleaginous fungus) (Mortierella renispora).
